EC 2.1.1.6: catechol O-methyltransferase (BRENDA) (part 7 of 9)
Reaction: S-adenosyl-L-methionine + a catechol = S-adenosyl-L-homocysteine + a guaiacol

Localisation:
- MB-COMT, recombinant enzyme, not: plasma membrane; Homo sapiens, Rattus norvegicus [Ulmanen 1997]
- S-COMT highly expressed in liver and kidney, MB-COMT in brain; Homo sapiens [Weinshilboum 1999]
- cytoplasm (S-COMT, recombinant enzyme); Homo sapiens, Rattus norvegicus [Ulmanen 1997]
- cytosol; Homo sapiens, Rattus norvegicus, Sus scrofa [Lu 2003, Nagai 2004, Lehmann 2008, Rutherford 2008a, Overbye 2009, Zhu 2009, Weinert 2012, Zhu 2014, Liang 2017]
- cytosol (isoform COMT-s); Rattus norvegicus [Meyers 2010]
- cytosol (isoform S-COMT); Homo sapiens [Doyle 2008]
- cytosol (the majority of COMT dopamine-methylating activity is found to be present in the cytosol); Homo sapiens [Yasuda 2009]
- endoplasmic reticulum (MB-COMT, recombinant enzyme); Homo sapiens, Rattus norvegicus [Ulmanen 1997]
- membrane; Homo sapiens, Rattus norvegicus, Neotoma stephensi [Rivett 1982, Overbye 2009, Skopec 2011]
- membrane (MB-COMT); Mus musculus, Callithrix jacchus [Kaeenmaeki 2009, Zeng 2010]
- membrane (bound to); Rattus norvegicus, Homo sapiens [Hirano 2007a, Hirano 2007b]
- membrane (bound to, MB-COMT); Rattus norvegicus [Tsunoda 2004]
- membrane (bound to.In all brain areas membrane-bound enzyme activity is lower than soluble enzyme activity); Rattus norvegicus [Masuda 2003]
- membrane (exists in a soluble cytosolic and in a particulate membrane-bound form); Homo sapiens, Sus scrofa [Bertocci 1991]
- membrane (integral membrane protein); Homo sapiens [Jeffrey 1984]
- membrane (isoform COMT-mb); Rattus norvegicus [Meyers 2010]
- membrane (isoform MB-COMT); Homo sapiens, Rattus norvegicus [Doyle 2008, Salih 2008, Robinson 2012]
- membrane (isoform mbCOMT); Homo sapiens [Meyer 2009]
- membrane (membrane-bound enzyme form MB-COMT); Homo sapiens [Bai 2007]
- membrane (two molecular forms: a soluble form (S-COMT) and in another form associated with membranes (MB-COMT). MB-COMT is an integral membrane protein with the catalytic portion of the enzyme oriented toward the cytoplasmic side of the membrane); Mus musculus, Homo sapiens, Sus scrofa, Oryctolagus cuniculus, Rattus norvegicus [Bonifacio 2007]
- microsome; Homo sapiens, Sus scrofa, Rattus norvegicus [Bertocci 1991, Borchardt 1978, Tong 1977]
- microsome (isoform mbCOMT); Homo sapiens [Meyer 2009]
- nucleus (S-COMT, recombinant enzyme); Homo sapiens, Rattus norvegicus [Ulmanen 1997]
- soluble; Homo sapiens, Rattus norvegicus, Mycolicibacterium vanbaalenii, Neotoma stephensi [Huh 1979, Borchardt 1978, Tilgmann 1991, Ball 1972, Tilgmann 1990, Jeffrey 1985, Yao 2003, Taskinen 2003, Cotton 2004, Kim 2004, Tsuji 2009b, Skopec 2011, Silva 2012]
- soluble (S-COMT); Rattus norvegicus, Mus musculus, Callithrix jacchus [Tsunoda 2004, Kaeenmaeki 2009, Zeng 2010]
- soluble (exists in a soluble cytosolic and in a particulate membrane-bound form); Homo sapiens, Sus scrofa [Bertocci 1991]
- soluble (in all brain areas membrane-bound enzyme activity is lower than soluble enzyme activity); Rattus norvegicus [Masuda 2003]
- soluble (isoform S-COMT); Homo sapiens, Rattus norvegicus [Salih 2008, Robinson 2012]
- soluble (isoform sCOMT); Homo sapiens [Meyer 2009]
- soluble (soluble enzyme form S-COMT); Homo sapiens [Bai 2007]
- soluble (two molecular forms: a soluble form (S-COMT) and in another form associated with membranes (MB-COMT)); Mus musculus, Homo sapiens, Sus scrofa, Oryctolagus cuniculus, Rattus norvegicus [Bonifacio 2007]

Source tissue:
- both of the L-COMT isoforms are found in all of the tissues examined except the heart, which expresses only the most acidic form, and the kidney, which expresses only the most basic form; Rattus norvegicus [Overbye 2009]
- distribution in various tissues; Rattus norvegicus [Karhunen 1994]
- isoform COMT2 is not expressed in the central nervous system; Mus musculus [Du 2008]
- sexual dimorphism and activity of the two COMT isoforms seems to be tissue specific and more prominent in peripheral tissues than in the brain; Mus musculus [Kaeenmaeki 2009]
- adrenal gland; Rattus norvegicus [Tsunoda 2004]
- aorta; Oryctolagus cuniculus [Bonifacio 2007]
- bladder; Mus musculus [Myoehaenen 2010]
- blood (mononuclear cell); Homo sapiens [Yan 2002]
- brain; Homo sapiens, Rattus norvegicus, Sus scrofa, Mus musculus [Axelrod 1958, Huh 1979, Borchardt 1978, Rivett 1982, Jeffrey 1985, Tunnicliff 1983, Bonifacio 2000, Bonifacio 2007, Kaeenmaeki 2009, Myoehaenen 2010, Moskovitz 2015]
- brain (COMT Val158Met polymorphism is related to structural brain differences in healthy adults. Val158 allele homozygotes exhibit significantly smaller temporal lobe and hippocampal volumes, with a trend for smaller amygdala volumes); Homo sapiens [Babovic 2008]
- brain (COMT is not present in presynaptic dopaminergic and noradrenergic neurons); Rattus norvegicus [Schendzielorz 2013]
- brain (L-COMT is the predominant enzyme form); Rattus norvegicus [Overbye 2009]
- brain (catechol-O-methyltransferase Val158Met modulation of prefrontal-parietal-striatal brain systems during arithmetic and temporal transformations in working memory); Homo sapiens [Tan 2007]
- brain (genetic variations of COMT can contribute to brain morphological abnormalities described in early phases of schizophrenia. Low-activity allele of catechol-O-methyltransferase is associated with increased lateral ventricles in patients with first episode non-affective psychosis); Homo sapiens [Crespo-Facorro 2007]
- brain (highest activity in hippocampus. In all brain areas membrane-bound enzyme activity is lower than soluble enzyme activity); Rattus norvegicus [Masuda 2003]
- brain (membrane-bound COMT activities in the cerebral cortex are significantly reduced in high-salt loaded Dahl salt-sensitive rats compared with normal-salt loaded Dahl salt-sensitive rats); Rattus norvegicus [Hirano 2007a]
- brain (membrane-bound isoform MB-COMT is predominant); Homo sapiens, Rattus norvegicus [Robinson 2012]
- brain (paranigral lipopolysaccharide infusion to rats results in intense microglial activation around the lesion area followed by a delayed injury in nigrostriatal pathway in 2 weeks. Simultaneously, catechol-O-methyltransferase activity in the substantia nigra is gradually increased up to 213%. Soluble COMT and membrane bound COMT proteins are increased by 255% and 86%, respectively. Increased catechol-O-methyltransferase immunoreactivity is located primarily into the activated microglial cells in the lesion area); Rattus norvegicus [Helkamaa 2007]
- brain (postmortem dorsolateral prefrontal cortex tissue predominantly expresses the membrane-bound isoform. Females have lower COMT activity than males); Homo sapiens [Chen 2004]
- brain (significant contribution of COMT in modulating the dynamics of dopamine overflow in the prefrontal cortex. Evoked dopamine overflow shows that removal of dopamine is twofold slower in the prefrontal cortex of mice lacking COMT than in wild-type mice, indicating that half of the dopamine decline in this brain region results from COMT-mediated enzymatic degradation. Lack of COMT does not influence dopamine overflow/decline in the dorsal striatum); Mus musculus [Yavich 2007]
- brain cortex; Callithrix jacchus [Zeng 2010]
- breast cancer cell; Homo sapiens [Yao 2003, Huo 2010]
- breast epithelium; Homo sapiens [Doyle 2008]
- cerebellum; Rattus norvegicus [Hirano 2007a]
- cerebral cortex (membrane-bound COMT activities in the cerebral cortex are significantly reduced in high-salt loaded Dahl salt-sensitive rats compared with normal-salt loaded Dahl salt-sensitive rats); Rattus norvegicus [Hirano 2007a]
- cochlea (isoform COMT2); Mus musculus [Du 2008]
- duodenum; Rattus norvegicus, Mus musculus [Schultz 1989, Kaeenmaeki 2009]
- embryo; Mesocricetus auratus [Hirose 2007]
- endometrial gland; Homo sapiens [Salama 2008]
- endometrial stromal cell; Homo sapiens [Salih 2008]
- endometrium; Homo sapiens [Salih 2008]
- erythrocyte; Homo sapiens, Platyrrhini [Lin 1974, Lorenz 2014]
- frontal lobe; Homo sapiens [Jeffrey 1984]
- gill; Penaeus monodon [Rajesh 2012]
- HaCaT cell; Homo sapiens [Magina 2012]
- hair cell (COMT2 is highly expressed in sensory hair cells of the inner ear); Mus musculus, Homo sapiens [Du 2008]
- heart; Rattus norvegicus, Mus musculus [Axelrod 1958, Huh 1979, Borchardt 1978, Zaccharia L.C.; Dubey 2003, Myoehaenen 2010]
- heart (L-COMT is the predominant enzyme form); Rattus norvegicus [Overbye 2009]
- Hep-G2 cell; Homo sapiens [Bertocci 1991, Kurogi 2012, Poor 2016]
- Hep-G2 cell (norepinephrine stimulates alpha2-adrenoceptor of the cells to increase the MB-COMT activity, but not the level of MB-COMT mRNA transcription); Homo sapiens [Hirano 2007b]
- hepatocyte; Rattus norvegicus [Overbye 2009]
- HL-60 cell; Homo sapiens [Wang 2003]
- hypophysis; Rattus norvegicus [Hirano 2007a]
- hypothalamus; Rattus norvegicus [Hirano 2007a]
- inner ear vestibulum (isoform COMT2); Mus musculus [Du 2008]
- K-562 cell; Homo sapiens [Suriguga 2013]
- kidney; Rattus norvegicus, Cricetinae, Neotoma stephensi, Neotoma albigula, Mus musculus [Axelrod 1958, Huh 1979, Karhunen 1994, Zhu 1994, Zaccharia L.C.; Dubey 2003, Bonifacio 2007, Reenilae 2010, Skopec 2011, Myoehaenen 2010]
- kidney (S-COMT isoforms are highly and preferentially expressed in kidney); Rattus norvegicus [Overbye 2009]
- kidney (high-salt loading significantly suppresses the activities of membrane-bound COMT and increases the urinary norepinephrine level in Dahl salt-sensitive rats); Rattus norvegicus [Hirano 2007b]
- leiomyoma cell; Homo sapiens [Salama 2009]
- leukocyte (leukocyte exposure to morphine down-regulates catechol-O-methyl transferase and CYP2D6 by approximately 50% compared with control values. Exposure of white blood cells to 0.001 mM S-nitroso-N-acetyl-DL-penicillamine, a nitric oxide donor, reduces the expression of CYP2D6 and COMT. Prior naloxone (0.001 mM) or N-nitro-L-arginine methyl ester (0.1 mM) addition abrogates down-regulating activity of morphine, demonstrating morphine is initiating its actions via stimulating constitutive NO synthase derived NO release via the mu3 opiate receptor splice variant); Homo sapiens [Mantione 2008]
- liver; Cavia porcellus, Mus musculus, Homo sapiens, Rattus norvegicus, Sus scrofa, Bos taurus, Oryctolagus cuniculus, Callithrix jacchus, Neotoma stephensi, Neotoma albigula, Sus scrofa domesticus [Axelrod 1958, Huh 1979, Borchardt 1981, Lundström 1992, Bertocci 1991, Gulliver 1978, Borchardt 1978, Tong 1977, Buu 1977, Borchardt 1975, Raxworthy 1986, Sanft 1989, Schwabe 1972, Coward 1973, Ball 1972, Tilgmann 1990, Piedrafita 1990, Schultz 1989, Rhee 1988, Borchardt 1982, Vidgren 1994, Karhunen 1994, Bonifacio 2000, Zhu 1994, Chen 2005]
- liver; further papers [Lambert 2005, Lu 2003, Nagai 2004, Bonifacio 2003, Bai 2007, Bonifacio 2007, Hirano 2007b, Rutherford 2008a, Kaeenmaeki 2009, Meyer 2009, Zeng 2010, Zhu 2009, Ellermann 2011, Skopec 2011, Kiss 2010, Yalcin 2010, Myoehaenen 2010, Weinert 2012, Zhu 2014, Liang 2017]
- liver (S-COMT isoforms are highly expressed in liver, liver displays a very weak expression of L-COMT isoforms); Rattus norvegicus [Overbye 2009]
- lung; Homo sapiens, Rattus norvegicus, Oryctolagus cuniculus, Mus musculus [Axelrod 1958, Huh 1979, Myoehaenen 2010]
- lung (L-COMT is the predominant enzyme form); Rattus norvegicus [Overbye 2009]
- lymphocyte (no effect of sex on COMT activity); Homo sapiens [Chen 2004]
- mammary gland (healthy); Homo sapiens [van Duursen 2004]
- MCF-10A cell; Homo sapiens [Doyle 2008]
- MCF-10F cell; Homo sapiens [Zahid 2007]
- MCF-10F cell (estradiol-treated); Homo sapiens [Lu 2007]
- MCF-7 cell; Homo sapiens [Lehmann 2008, Doyle 2008, Ho 2008a, Ho 2008b]
- MDA-MB-231 cell; Homo sapiens [Doyle 2008, Huo 2010]
- mesentery; Rattus norvegicus [Zaccharia L.C.; Dubey 2003]
- muscle (Val158Met polymorphism within COMT and PvuII polymorphism within ESR1, alone or together with physical activity may, at least partly, modulate muscle mass and performance phenotypes in older women. COMT Val158Met polymorphism is associated with muscle mass in that subjects with the LL genotype have significantly larger muscles than heterozygotes. Furthermore, within are observed than within other sedentary subjects or subjects with more active life-style); Homo sapiens [Ronkainen 2008]
- myometrium (levels of staining for the COMT protein in myometrium are highest on day 1 and lowest on days 8 and 13, but high levels returned by days 16 and 19 of pregnancy. Modulation of COMT activity may play a role in the regulation of myometrial contractility and cervical ripening during pregnancy); Rattus norvegicus [Wentz 2007]
- myometrium (modulation of COMT activity may play a role in the regulation of myometrial contractility and cervical ripening during pregnancy); Rattus norvegicus [Wentz 2007]
- neostriatum; Rattus norvegicus [Meyers 2010]
- neuron (COMT is not located in dopaminergic nigrostriatal projection neurons); Rattus norvegicus [Schendzielorz 2013]

References:
[Axelrod 1958] Axelrod, J.; Tomchick, R. Enzymatic O-methylation of epinephrine and other catechols (1958), J. Biol. Chem., 233, 702-705.
[Huh 1979] Huh, M.M.O.; Friedhoff, A.J. Multiple molecular forms of catechol-O-methyltransferase. Evidence for two distinct forms, and their purification and physical characterization (1979), J. Biol. Chem., 254, 299-308.
[Borchardt 1981] Borchardt, R.T. Catechol O-methyltransferase (1981), Methods Enzymol., 77, 267-272.
[Lundström 1992] Lundström, K.; Tilgmann, C.; Peränen, J.; Kalkkinen, N.; Ulmanen, I. Expression of enzymatically active rat liver and human placental catechol-O-methyltransferase in Escherichia coli; purification and partial characterization of the enzyme (1992), Biochim. Biophys. Acta, 1129, 149-154.
[Bertocci 1991] Bertocci, B.; Garotta, G.; Da Prada, M.; Lahm, H.W.; Zurcher, G.; Virgallita, G.; Miggiano, V. Immunoaffinity purification and partial amino acid sequence analysis of catechol-O-methyltransferase from pig liver (1991), Biochim. Biophys. Acta, 1080, 103-109.
[Gulliver 1978] Gulliver, P.A.; Tipton, K.F. The purification and properties of pig-liver catechol-O-methyl transferase (1978), Eur. J. Biochem., 88, 439-444.
[Borchardt 1978] Borchardt, R.T.; Cheng, C.F. Purification and characterization of rat heart and brain catechol methyltransferase (1978), Biochim. Biophys. Acta, 522, 49-62.
[Tong 1977] Tong, J.H.; D'Iorio, A. Solubilization and partial purification of particulate catechol-O-methyltransferase from rat liver (1977), Can. J. Biochem., 55, 1108-1113.
[Buu 1977] Buu, N.T.; Kuchel, O.; Parent, M.T. Competitive inhibition of catechol O-methyltransferase by RO-4-4602 (1977), Can. J. Biochem., 55, 771-773.
[Borchardt 1975] Borchardt, R.T.; Cheng, C.F.; Thakker, D.R. Purification of catechol-O-methyltransferase by affinity chromatography (1975), Biochem. Biophys. Res. Commun., 63, 69-77.
[Raxworthy 1986] Raxworthy, M.J.; Gulliver, P.A. The effect of bulk hydrogen ion concentration upon the apparent kinetic parameters of purified pig liver catechol O-methyltransferase (1986), Biochim. Biophys. Acta, 870, 417-425.
[Tilgmann 1991] Tilgmann, C.; Kalkkinen, N. Purification and partial sequence analysis of the soluble catechol-O-methyltransferase from human placenta: comparison to the rat liver enzyme (1991), Biochem. Biophys. Res. Commun., 174, 995-1002.
[Sanft 1989] Sanft, K.; Thomas, H. Competitive inhibition of catechol-O-methyltransferase by tetrahydro-isochinoline alkaloids salsolidin and 1-carboxysalsolin (1989), Z. Naturforsch. C, 44, 173-176.
[Schwabe 1972] Schwabe, K.P.; Flohe, L. Catechol-O-methyltransferase, 3. Relationship between the structure of flavonoids and their ability to inhibit catechol-O-methyltransferase (1972), Hoppe-Seyler's Z. Physiol. Chem., 353, 476-482.
[Coward 1973] Coward, J.K.; Slisz, E.P.; Wu, F.Y.H. Kinetic studies on catechol O-methyltransferase. Product inhibition and the nature of the catechol binding site (1973), Biochemistry, 12, 2291-2297.
[Ball 1972] Ball, P.; Knuppen, R.; Haupt, M.; Breuer, H. Kinetic properties of a soluble catechol O-methyltransferase of human liver (1972), Eur. J. Biochem., 26, 560-569.
[Rivett 1982] Rivett, A.J.; Roth, J.A. Kinetic studies on the O-methylation of dopamine by human brain membrane-bound catechol O-methyltransferase (1982), Biochemistry, 21, 1740-1742.
[Tilgmann 1990] Tilgmann, C.; Kalkkinen, N. Purification and partial characterization of rat liver soluble catechol-O-methyltransferase (1990), FEBS Lett., 264, 95-99.
[Lin 1974] Lin, R.L.; Narasimhachari, N. Specific tlc, gc, and gc-ms methods for kinetic studies with COMT (1974), Anal. Biochem., 57, 46-58.
[Piedrafita 1990] Piedrafita, F.J.; Elorriaga, C.; Fernandez-Alvarez, E.; Nieto, O. Inhibition of catechol-O-methyltransferase by N-(3,4-dihydroxyphenyl) maleimide (1990), J. Enzyme Inhib., 4, 43-50.
[Schultz 1989] Schultz, E.; Nissinen, E. Inhibition of rat liver and duodenum soluble catechol-O-methyltransferase by a tight-binding inhibitor OR-462 (1989), Biochem. Pharmacol., 38, 3953-3956.
[Rhee 1988] Rhee, J.; Myung Un, C. Rat liver catechol-O-methyltransferase: Purification and general properties (1988), Hanguk Saenghwahakhoe Chi, 21, 60-67.
[Jeffrey 1985] Jeffrey, D.R.; Roth, J.A. Purification and kinetic mechanism of human brain soluble catechol-O-methyltransferase (1985), J. Neurochem., 44, 881-885.
[Jeffrey 1984] Jeffrey, D.R.; Roth, J.A. Characterization of membrane-bound and soluble catechol-O-methyltransferase from human frontal cortex (1984), J. Neurochem., 42, 826-832.
[Tunnicliff 1983] Tunnicliff, G.; Ngo, T.T. Kinetics of rat brain soluble catechol-O-methyltransferase and its inhibition by substrate analogues (1983), Int. J. Biochem., 15, 733-738.
[Borchardt 1982] Borchardt, R.T.; Huber, J.H.; Houston, M. Catechol O-methyltransferase. 10. 5-Substituted 3-hydroxy-4-methoxybenzoic acids (isovanillic acids) and 5-substituted 3-hydroxy-4-methoxybenzaldehydes (isovanillins) as potential inhibitors (1982), J. Med. Chem., 25, 258-263.
[Vidgren 1994] Vidgren, J.; Svensson, L.A.; Liljas, A. Crystal structure of catechol O-methyltransferase (1994), Nature, 368, 354-358.
[Ulmanen 1997] Ulmanen, I.; Peranen, J.; Tenhunen, J.; Tilgmann, C.; Karhunen, T.; Panula, P.; Bernasconi, L.; Aubry, J.P.; Lundstrom, K. Expression and intracellular localization of catechol O-methyltransferase in transfected mammalian cells (1997), Eur. J. Biochem., 243, 452-459.
[Karhunen 1994] Karhunen, T.; Tilgmann, C.; Ulmanen, I.; Julkunen, I.; Panula, P. Distribution of catechol-O-methyltransferase enzyme in rat tissues (1994), J. Histochem. Cytochem., 42, 1079-1090.
[Weinshilboum 1999] Weinshilboum, R.M.; Otterness, D.M.; Szumlanski, C.L. Methylation pharmacogenetics: catechol O-methyltransferase, thiopurine methyltransferase, and histamine N-methyltransferase (1999), Annu. Rev. Pharmacol. Toxicol., 39, 19-52.
[Bonifacio 2000] Bonifacio, M.J.; Vieira-Coelho, M.A.; Borges, N.; Soares-da-Silva, P. Kinetics of rat brain and liver solubilized membrane-bound catechol-O-methyltransferase (2000), Arch. Biochem. Biophys., 384, 361-367.
[Yan 2002] Yan, M.; Webster, L.T., Jr.; Blumer, J.L. Kinetic interactions of dopamine and dobutamine with human catechol-O-methyltransferase and monoamine oxidase in vitro (2002), J. Pharmacol. Exp. Ther., 301, 315-321.
[Zhu 1994] Zhu, B.T.; Ezell, E.L.; Liehr, J.G. Catechol-O-methyltransferase-catalyzed rapid O-methylation of mutagenic flavonoids (1994), J. Biol. Chem., 269, 292-299.
[Chen 2004] Chen, J.; Lipska, B.K.; Halim, N.; Ma, Q.D.; Matsumoto, M.; Melhem, S.; et al. Functional analysis of genetic variation in catechol-O-methyltransferase (COMT): effects on mRNA, protein, and enzyme activity in postmortem human brain (2004), Am. J. Hum. Genet., 75, 807-821.
[Masuda 2003] Masuda, M.; Tsunoda, M.; Imai, K. High-performance liquid chromatography-fluorescent assay of catechol-O-methyltransferase activity in rat brain (2003), Anal. Bioanal. Chem., 376, 1069-1073.
[Tsunoda 2004] Tsunoda, M.; Imai, K. An assay for determination of rat adrenal catechol-O-methyltransferase activity: comparison of spontaneously hypertensive rats and Wistar-Kyoto rats (2004), Anal. Bioanal. Chem., 380, 887-890.
[Wang 2003] Wang, S.H.; Kuo, S.C.; Chen, S.C. High-performance liquid chromatography determination of methionine adenosyltransferase activity using catechol-O-methyltransferase-coupled fluorometric detection (2003), Anal. Biochem., 319, 13-20.
[Chen 2005] Chen, D.; Wang, C.Y.; Lambert, J.D.; Ai, N.; Welsh, W.J.; Yang, C.S. Inhibition of human liver catechol-O-methyltransferase by tea catechins and their metabolites: structure-activity relationship and molecular-modeling studies (2005), Biochem. Pharmacol., 69, 1523-1531.
[Lambert 2005] Lambert, J.D.; Chen, D.; Wang, C.Y.; Ai, N.; Sang, S.; Ho, C.T.; Welsh, W.J.; Yang, C.S. Benzotropolone inhibitors of estradiol methylation: kinetics and in silico modeling studies (2005), Bioorg. Med. Chem., 13, 2501-2507.
[Yao 2003] Yao, J.; Li, Y.; Chang, M.; Wu, H.; Yang, X.; Goodman, J.E.; Liu, X.; Liu, H.; Mesecar, A.D.; Van Breemen, R.B.; Yager, J.D.; Bolton, J.L. Catechol estrogen 4-hydroxyequilenin is a substrate and an inhibitor of catechol-O-methyltransferase (2003), Chem. Res. Toxicol., 16, 668-675.
[Taskinen 2003] Taskinen, J.; Ethell, B.T.; Pihlavisto, P.; Hood, A.M.; Burchell, B.; Coughtrie, M.W.H. Conjugation of catechols by recombinant human sulfotransferases, UDP-glucuronosyltransferases, and soluble catechol O-methyltransferase: structure-conjugation relationships and predictive models (2003), Drug Metab. Dispos., 31, 1187-1197.
[Lu 2003] Lu, H.; Meng, X.; Yang, C.S. Enzymology of methylation of tea catechins and inhibition of catechol-O-methyltransferase by (-)-epigallocatechin gallate (2003), Drug Metab. Dispos., 31, 572-579.
[Nagai 2004] Nagai, M.; Conney, A.H.; Zhu, B.T. Strong inhibitory effects of common tea catechins and bioflavonoids on the O-methylation of catechol estrogens catalyzed by human liver cytosolic catechol-O-methyltransferase (2004), Drug Metab. Dispos., 32, 497-504.
[Bonifacio 2003] Bonifacio, M.J.; Vieira-Coelho, M.A.; Soares-da-Silva, P. Kinetic inhibitory profile of BIA 3-202, a novel fast tight-binding, reversible and competitive catechol-O-methyltransferase inhibitor (2003), Eur. J. Pharmacol., 460, 163-170.
[Zaccharia L.C.; Dubey 2003] Zaccharia L.C.; Dubey, R.K.; Mi, Z.; Jackson, E.K. Methylation of 2-hydroxyestradiol in isolated organs (2003), Hypertension, 42, 82-87.
[Cotton 2004] Cotton, N.J.; Stoddard, B.; Parson, W.W. Oxidative inhibition of human soluble catechol-O-methyltransferase (2004), J. Biol. Chem., 279, 23710-23718.
[Kim 2004] Kim, Y.H.; Moody, J.D.; Freeman, J.P.; Brezna, B.; Engesser, K.H.; Cerniglia, C.E. Evidence for the existence of PAH-quinone reductase and catechol-O-methyltransferase in Mycobacterium vanbaalenii PYR-1 (2004), J. Ind. Microbiol. Biotechnol., 31, 507-516.
[van Duursen 2004] van Duursen, M.B.; Sanderson, J.T.; de Jong, P.C.; Kraaij, M.; van den Berg, M. Phytochemicals inhibit catechol-O-methyltransferase activity in cytosolic fractions from healthy human mammary tissues: implications for catechol estrogen-induced DNA damage (2004), Toxicol. Sci., 81, 316-324.
[Mantione 2008] Mantione, K.J.; Cadet, P.; Zhu, W.; Kream, R.M.; Sheehan, M.; Fricchione, G.L.; Goumon, Y.; Esch, T.; Stefano, G.B. Endogenous morphine signaling via nitric oxide regulates the expression of CYP2D6 and COMT: autocrine/paracrine feedback inhibition (2008), Addict. Biol., 13, 118-123.
[Hirano 2007a] Hirano, Y.; Tsunoda, M.; Shimosawa, T.; Fujita, T.; Funatsu, T. Measurement of catechol-O-methyltransferase activity in the brain of Dahl salt-sensitive rats (2007), Biol. Pharm. Bull., 30, 2178-2180.
[Lehmann 2008] Lehmann, L.; Jiang, L.; Wagner, J. Soy isoflavones decrease the catechol-O-methyltransferase-mediated inactivation of 4-hydroxyestradiol in cultured MCF-7 cells (2008), Carcinogenesis, 29, 363-370.
[Bai 2007] Bai, H.W.; Shim, J.Y.; Yu, J.; Zhu, B.T. Biochemical and molecular modeling studies of the O-methylation of various endogenous and exogenous catechol substrates catalyzed by recombinant human soluble and membrane-bound catechol-O-methyltransferases (2007), Chem. Res. Toxicol., 20, 1409-1425.
[Bonifacio 2007] Bonifacio, M.J.; Palma, P.N.; Almeida, L.; Soares-da-Silva, P. Catechol-O-methyltransferase and its inhibitors in Parkinsons disease (2007), CNS Drug Rev., 13, 352-379.
[Zahid 2007] Zahid, M.; Saeed, M.; Lu, F.; Gaikwad, N.; Rogan, E.; Cavalieri, E. Inhibition of catechol-O-methyltransferase increases estrogen-DNA adduct formation (2007), Free Radic. Biol. Med., 43, 1534-1540.
[Hirano 2007b] Hirano, Y.; Tsunoda, M.; Shimosawa, T.; Matsui, H.; Fujita, T.; Funatsu, T. Suppression of catechol-O-methyltransferase activity through blunting of alpha2-adrenoceptor can explain hypertension in Dahl salt-sensitive rats (2007), Hypertens. Res., 30, 269-278.
[Hirose 2007] Hirose, Y.; Tsutsui, T.W.; Ohno, M.; Barrett, J.C.; Tsutsui, T. Effects of a catechol-O-methyltransferase inhibitor on catechol estrogen-induced cellular transformation, chromosome aberrations and apoptosis in Syrian hamster embryo cells (2007), Int. J. Cancer, 120, 1627-1633.
[Rutherford 2008a] Rutherford, K.; Le Trong, I.; Stenkamp, R.E.; Parson, W.W. Crystal structures of human 108V and 108M catechol O-methyltransferase (2008), J. Mol. Biol., 380, 120-130.
[Yavich 2007] Yavich, L.; Forsberg, M.M.; Karayiorgou, M.; Gogos, J.A.; Maennistoe, P.T. Site-specific role of catechol-O-methyltransferase in dopamine overflow within prefrontal cortex and dorsal striatum (2007), J. Neurosci., 27, 10196-10209.
[Tan 2007] Tan, H.Y.; Chen, Q.; Goldberg, T.E.; Mattay, V.S.; Meyer-Lindenberg, A.; Weinberger, D.R.; Callicott, J.H. Catechol-O-methyltransferase Val158Met modulation of prefrontal-parietal-striatal brain systems during arithmetic and temporal transformations in working memory (2007), J. Neurosci., 27, 13393-13401.
[Lu 2007] Lu, F.; Zahid, M.; Saeed, M.; Cavalieri, E.L.; Rogan, E.G. Estrogen metabolism and formation of estrogen-DNA adducts in estradiol-treated MCF-10F cells. The effects of 2,3,7,8-tetrachlorodibenzo-p-dioxin induction and catechol-O-methyltransferase inhibition (2007), J. Steroid Biochem. Mol. Biol., 105, 150-158.
[Helkamaa 2007] Helkamaa, T.; Reenilae, I.; Tuominen, R.K.; Soinila, S.; Vaeaenaenen, A.; Tilgmann, C.; Rauhala, P. Increased catechol-O-methyltransferase activity and protein expression in OX-42-positive cells in the substantia nigra after lipopolysaccharide microinfusion (2007), Neurochem. Int., 51, 412-423.
[Babovic 2008] Babovic, D.; OTuathaigh, C.M.; OConnor, A.M.; OSullivan, G.J.; Tighe, O.; Croke, D.T.; Karayiorgou, M.; Gogos, J.A.; Cotter, D.; Waddington, J.L. Phenotypic characterization of cognition and social behavior in mice with heterozygous versus homozygous deletion of catechol-O-methyltransferase (2008), Neuroscience, 155, 1021-1029.
[Ronkainen 2008] Ronkainen, P.H.; Poellaenen, E.; Toermaekangas, T.; Tiainen, K.; Koskenvuo, M.; Kaprio, J.; Rantanen, T.; Sipilae, S.; Kovanen, V. Catechol-O-methyltransferase gene polymorphism is associated with skeletal muscle properties in older women alone and together with physical activity (2008), PLoS ONE, 3, e1819.
[Crespo-Facorro 2007] Crespo-Facorro, B.; Roiz-Santianez, R.; Pelayo-Teran, J.M.; Perez-Iglesias, R.; Carrasco-Marin, E.; Mata, I.; Gonzalez-Mandly, A.; Jorge, R.; Vazquez-Barquero, J.L. Low-activity allele of catechol-O-methyltransferase (COMTL) is associated with increased lateral ventricles in patients with first episode non-affective psychosis (2007), Prog. Neuropsychopharmacol. Biol. Psychiatry, 31, 1514-1518.
[Wentz 2007] Wentz, M.J.; Shi, S.Q.; Shi, L.; Salama, S.A.; Harirah, H.M.; Fouad, H.; Garfield, R.E.; Al-Hendy, A. Treatment with an inhibitor of catechol-O-methyltransferase activity reduces preterm birth and impedes cervical resistance to stretch in pregnant rats (2007), Reproduction, 134, 831-839.
[Overbye 2009] Overbye, A.; Seglen, P.O. Phosphorylated and non-phosphorylated forms of catechol O-methyltransferase in rat liver, brain and other tissues (2009), Biochem. J., 417, 535-545.
[Doyle 2008] Doyle, A.; Yager, J. Catechol-O-methyltransferase: Effects of the val108met polymorphism on protein turnover in human cells (2008), Biochim. Biophys. Acta, 1780, 27-33.
[Reenilae 2010] Reenilae, I.; Rauhala, P. Simultaneous analysis of catechol-O-methyl transferase activity, S-adenosylhomocysteine and adenosine (2010), Biomed. Chromatogr., 24, 294-300.
[Huo 2010] Huo, C.; Yang, H.; Cui, Q.C.; Dou, Q.P.; Chan, T.H. Proteasome inhibition in human breast cancer cells with high catechol-O-methyltransferase activity by green tea polyphenol EGCG analogs (2010), Bioorg. Med. Chem., 18, 1252-1258.
[Kaeenmaeki 2009] Kaeenmaeki, M.; Tammimaeki, A.; Garcia-Horsman, J.A.; Myoehaenen, T.; Schendzielorz, N.; Karayiorgou, M.; Gogos, J.A.; Maennistoe, P.T. Importance of membrane-bound catechol-O-methyltransferase in L-DOPA metabolism: a pharmacokinetic study in two types of Comt gene modified mice (2009), Br. J. Pharmacol., 158, 1884-1894.
[Meyer 2009] Meyer, M.R.; Maurer, H.H. Enantioselectivity in the methylation of the catecholic phase I metabolites of methylenedioxy designer drugs and their capability to inhibit catechol-O-methyltransferase-catalyzed dopamine 3-methylation (2009), Chem. Res. Toxicol., 22, 1205-1211.
[Ho 2008a] Ho, P.W.; Chu, A.C.; Kwok, K.H.; Liu, H.F.; Kung, M.H.; Ramsden, D.B.; Ho, S.L. Effects of plasticisers and related compounds on the expression of the soluble form of catechol-O-methyltransferase in MCF-7 cells (2008), Curr. Drug Metab., 9, 276-279.
[Ho 2008b] Ho, P.W.; Garner, C.E.; Ho, J.W.; Leung, K.C.; Chu, A.C.; Kwok, K.H.; Kung, M.H.; Burka, L.T.; Ramsden, D.B.; Ho, S.L. Estrogenic phenol and catechol metabolites of PCBs modulate catechol-O-methyltransferase expression via the estrogen receptor: potential contribution to cancer risk (2008), Curr. Drug Metab., 9, 304-309.
[Salih 2008] Salih, S.; Salama, S.; Fadl, A.; Nagamani, M.; Al-Hendy, A. Expression and cyclic variations of catechol-O-methyl transferase in human endometrial stroma (2008), Fertil. Steril., 90, 789-797.
[Salama 2008] Salama, S.A.; Kamel, M.; Awad, M.; Nasser, A.H.; Al-Hendy, A.; Botting, S.; Arrastia, C. Catecholestrogens induce oxidative stress and malignant transformation in human endometrial glandular cells: protective effect of catechol-O-methyltransferase (2008), Int. J. Cancer, 123, 1246-1254.
[Zeng 2010] Zeng, B.Y.; Balfour, R.H.; Jackson, M.J.; Rose, S.; Jenner, P. Expression of catechol-O-methyltransferase in the brain and periphery of normal and MPTP-treated common marmosets (2010), J. Neural Transm., 117, 45-51.
[Zhu 2009] Zhu, B.T.; Wang, P.; Nagai, M.; Wen, Y.; Bai, H.W. Inhibition of human catechol-O-methyltransferase (COMT)-mediated O-methylation of catechol estrogens by major polyphenolic components present in coffee (2009), J. Steroid Biochem. Mol. Biol., 113, 65-74.
[Tsuji 2009b] Tsuji, E.; Okazaki, K.; Isaji, M.; Takeda, K. Crystal structures of the apo and holo form of rat catechol-O-methyltransferase (2009), J. Struct. Biol., 165, 133-139.
[Yasuda 2009] Yasuda, S.; Yasuda, T.; Hui, Y.; Liu, M.Y.; Suiko, M.; Sakakibara, Y.; Liu, M.C. Concerted action of the cytosolic sulfotransferase, SULT1A3, and catechol-O-methyltransferase in the metabolism of dopamine in SK-N-MC human neuroblastoma cells (2009), Neurosci. Res., 64, 273-279.
[Meyers 2010] Meyers, B.; DAgostino, A.; Walker, J.; Kritzer, M. Gonadectomy and hormone replacement exert region- and enzyme isoform-specific effects on monoamine oxidase and catechol-O-methyltransferase activity in prefrontal cortex and neostriatum of adult male rats (2010), Neuroscience, 165, 850-862.
[Salama 2009] Salama, S.A.; Kamel, M.W.; Botting, S.; Salih, S.M.; Borahay, M.A.; Hamed, A.A.; Kilic, G.S.; Saeed, M.; Williams, M.Y.; Diaz-Arrastia, C.R. Catechol-O-methyltransferase expression and 2-methoxyestradiol affect microtubule dynamics and modify steroid receptor signaling in leiomyoma cells (2009), PLoS ONE, 4, e7356.
[Du 2008] Du, X.; Schwander, M.; Moresco, E.M.; Viviani, P.; Haller, C.; Hildebrand, M.S.; Pak, K.; Tarantino, L.; Roberts, A.; Richardson, H.; Koob, G.; Najmabadi, H.; Ryan, A.F.; Smith, R.J.; Mueller, U.; Beutler, B. A catechol-O-methyltransferase that is essential for auditory function in mice and humans (2008), Proc. Natl. Acad. Sci. USA, 105, 14609-14614.
[Ellermann 2011] Ellermann, M.; Paulini, R.; Jakob-Roetne, R.; Lerner, C.; Borroni, E.; Roth, D.; Ehler, A.; Schweizer, W.B.; Schlatter, D.; Rudolph, M.G.; Diederich, F. Molecular recognition at the active site of catechol-O-methyltransferase (COMT): adenine replacements in bisubstrate inhibitors (2011), Chemistry, 17, 6369-6381.
[Skopec 2011] Skopec, M.M.; Dearing, M.D. Differential expression and activity of catechol-O-methyl transferase (COMT) in a generalist (Neotoma albigula) and juniper specialist (Neotoma stephensi) woodrat (2011), Comp. Biochem. Physiol. C, 154, 383-390.
[Kiss 2010] Kiss, L.E.; Ferreira, H.S.; Torrao, L.; Bonifacio, M.J.; Palma, P.N.; Soares-da-Silva, P.; Learmonth, D.A. Discovery of a long-acting, peripherally selective inhibitor of catechol-O-methyltransferase (2010), J. Med. Chem., 53, 3396-3411.
[Yalcin 2010] Yalcin, D.; Bayraktar, O. Inhibition of catechol-O-methyltransferase (COMT) by some plant-derived alkaloids and phenolics (2010), J. Mol. Catal. B, 64, 162-166.
[Myoehaenen 2010] Myoehaenen, T.T.; Schendzielorz, N.; Maennistoe, P.T. Distribution of catechol-O-methyltransferase (COMT) proteins and enzymatic activities in wild-type and soluble COMT deficient mice (2010), J. Neurochem., 113, 1632-1643.
[Robinson 2012] Robinson, R.G.; Smith, S.M.; Wolkenberg, S.E.; Kandebo, M.; Yao, L.; Gibson, C.R.; Harrison, S.T.; Polsky-Fisher, S.; Barrow, J.C.; Manley, P.J.; Mulhearn, J.J.; Nanda, K.K.; Schubert, J.W.; Trotter, B.W.; Zhao, Z.; Sanders, J.M.; Smith, R.F.; McLoughlin, D.; Sharma, S.; Hall, D.L.; Walker, T.L.; Kershner, J.L.; , B. Characterization of non-nitrocatechol pan and isoform specific catechol-O-methyltransferase inhibitors and substrates (2012), ACS Chem. Neurosci., 3, 129-140.
[Kurogi 2012] Kurogi, K.; Alazizi, A.; Liu, M.Y.; Sakakibara, Y.; Suiko, M.; Sugahara, T.; Liu, M.C. Concerted actions of the catechol O-methyltransferase and the cytosolic sulfotransferase SULT1A3 in the metabolism of catecholic drugs (2012), Biochem. Pharmacol., 84, 1186-1195.
[Weinert 2012] Weinert, C.; Wiese, S.; Rawel, H.; Esatbeyoglu, T.; Winterhalter, P.; Homann, T.; Kulling, S. Methylation of catechins and procyanidins by rat and human catechol-o-methyltransferase: Metabolite profiling and molecular modeling studies (2012), Drug Metab. Dispos., 40, 353-359.
[Lorenz 2014] Lorenz, M.; Paul, F.; Moobed, M.; Baumann, G.; Zimmermann, B.F.; Stangl, K.; Stangl, V. The activity of catechol-O-methyltransferase (COMT) is not impaired by high doses of epigallocatechin-3-gallate (EGCG) in vivo (2014), Eur. J. Pharmacol., 740, 645-651.
[Rajesh 2012] Rajesh, S.; Kiruthika, J.; Ponniah, A.G.; Shekhar, M.S. Identification, cloning and expression analysis of catechol-O-methyltransferase (COMT) gene from shrimp, Penaeus monodon and its relevance to salinity stress (2012), Fish Shellfish Immunol., 32, 693-699.
[Silva 2012] Silva, R.; Ferreira, S.; Bonifacio, M.J.; Dias, J.M.; Queiroz, J.A.; Passarinha, L.A. Optimization of fermentation conditions for the production of human soluble catechol-O-methyltransferase by Escherichia coli using artificial neural network (2012), J. Biotechnol., 160, 161-168.
[Moskovitz 2015] Moskovitz, J.; Walss-Bass, C.; Cruz, D.A.; Thompson, P.M.; Hairston, J.; Bortolato, M. The enzymatic activities of brain catechol-O-methyltransferase (COMT) and methionine sulphoxide reductase are correlated in a COMT Val/Met allele-dependent fashion (2015), Neuropathol. Appl. Neurobiol., 41, 941-951.
[Zhu 2014] Zhu, X.; Jia, Y.H. Inhibition of catechol-O-methyltransferase (COMT) by myricetin, dihydromyricetin, and myricitrin (2014), Pharmazie, 69, 183-186.
[Magina 2012] Magina, S.; Vieira-Coelho, M.A.; Serrao, M.P.; Kosmus, C.; Moura, E.; Moura, D. Ultraviolet B radiation differentially modifies catechol-O-methyltransferase activity in keratinocytes and melanoma cells (2012), Photodermatol. Photoimmunol. Photomed., 28, 137-141.
[Schendzielorz 2013] Schendzielorz, N.; Oinas, J.P.; Myoehaenen, T.T.; Reenilae, I.; Raasmaja, A.; Maennistoe, P.T. Catechol-O-methyltransferase (COMT) protein expression and activity after dopaminergic and noradrenergic lesions of the rat brain (2013), PLoS ONE, 8, e61392.
[Suriguga 2013] Suriguga, M.; Li, X.F.; Li, Y.; Yu, C.H.; Li, Y.R.; Yi, Z.C. The role of catechol-O-methyltransferase in catechol-enhanced erythroid differentiation of K562 cells (2013), Toxicol. Appl. Pharmacol., 273, 635-643.
[Poor 2016] Poor, M.; Zrinyi, Z.; K?szegi, T. Structure related effects of flavonoid aglycones on cell cycle progression of HepG2 cells Metabolic activation of fisetin and quercetin by catechol-O-methyltransferase (COMT) (2016), Biomed. Pharmacother., 83, 998-1005 .
[Liang 2017] Liang, S.C.; Ge, G.B.; Xia, Y.L.; Pei-Pei, D.; Ping, W.; Qi, X.Y.; Cai-Xia, T.; Ling, Y. Inhibition of human catechol-O-methyltransferase-mediated dopamine O-methylation by daphnetin and its Phase II metabolites (2017), Xenobiotica, 47, 498-504 .